Type: protein
Organism: Homo sapiens

Targets:
1. [this protein] up-regulates the activity of DCC by binding. PMID 25881791
2. [this protein] up-regulates the activity of DSCAM by binding. PMID 18585357
3. [this protein] up-regulates the activity of NEO1 by binding. PMID 28245592
4. [this protein] up-regulates the activity of UNC5 (protein family) by binding. PMID 25881791
5. [this protein] up-regulates UNC5C by binding. PMID 10399920
6. [this protein] up-regulates the quantity of ACTB by post transcriptional regulation. PMID 16980963

Regulator: NTN1
Identifier: O95631
Protein name: Netrin-1